Organism: Pseudomonas aeruginosa PAO1
Source: PAMDB

Proteins
Glycine dehydrogenase [decarboxylating] (gcvP, PA5213); glycine cleavage system protein P2 glycine decarboxylase (gcvP2, PA2445); Aminomethyltransferase (gcvT, PA5215); dihydrolipoamide dehydrogenase Lpd LPD-GLC, L-factor for glycine oxidation system; dihydrolipoamide dehydrogenase (E3 subunit) (lpd, PA1587); lipoamide dehydrogenase-Val lipoamide dehydrogenase (E3 subunit); Lpd-Val (lpdV, PA2250); dihydrolipoamide dehydrogenase 3 LPD-3 (lpd3, PA4829)

Metabolites
NAD+; NADH; H+; tetrahydrofolate; 5,10-methylenetetrahydrofolate; ammonium; glycine; CO2

Pathway: glycine biosynthesis II (GLYCINE-SYN2-PWY)